A lipid-related gene of Rattus norvegicus (LIPID MAPS Proteome Database).

EC Number: 2.7.1.149
Summary: has similarity to phosphatidylinositol-5-phosphate 4-kinase IIalpha and IIgamma isoforms [RGD, Feb 2006]
Catalytic Activity: ATP + 1-phosphatidyl-1D-myo-inositol 5- phosphate = ADP + 1-phosphatidyl-1D-myo-inositol 4,5-bisphosphate.
Function: Participates in the biosynthesis of phosphatidylinositol 4,5-bisphosphate
Ptm: Phosphorylated on serine residues. Ubiquitinated by the SPOP/CUL3 complex. Ubiquitination is stimulated by PtdIns5P levels (By similarity)
Similarity: Contains 1 PIPK domain. {ECO:0000255 PROSITE- ProRule:PRU00781}.
Subcellular Location: Endoplasmic reticulum membrane {ECO:0000250}; Peripheral membrane protein . Cell membrane {ECO:0000250}; Peripheral membrane protein . Nucleus {ECO:0000250}. Cytoplasm . Note=Associated with the plasma membrane and the endoplasmic reticulum
Subunit: Homodimer. Binds TNFRSF1A. Interacts with PIP4K2A. Interaction with PIP4K2A suppresses ubiquitination by the SPOP/ CUL3 complex (By similarity)
KEGG pathways: Inositol phosphate metabolism; Phosphatidylinositol signaling system; Regulation of actin cytoskeleton
Reactome pathways: Metabolism; Metabolism of lipids and lipoproteins; Phospholipid metabolism; PI Metabolism; Synthesis of PIPs at the plasma membrane
GO function: 1-phosphatidylinositol-4-phosphate 5-kinase activity (IEA); 1-phosphatidylinositol-5-phosphate 4-kinase activity (IEA); ATP binding (IEA)
GO component: endoplasmic reticulum (IEA); nucleus (IEA); plasma membrane (IEA)
Domains: Phosphatidylinositol-4-phosphate 5-kinase; Phosphatidylinositol-4-phosphate 5-kinase, C-terminal; Phosphatidylinositol-4-phosphate 5-kinase, N-terminal domain; Phosphatidylinositol-4-phosphate 5-kinase, core; Phosphatidylinositol-4-phosphate 5-kinase, core, subgroup

This is Pip4k2b, phosphatidylinositol-5-phosphate 4-kinase, type II, beta (Rattus norvegicus).